Reaction catalysed:
- isopyridoxal + NAD(+) + H2O = 5-pyridoxate + NADH + 2 H(+)
Rhea reactions: isopyridoxal + NAD(+) + H2O = 5-pyridoxate + NADH + 2 H(+) (RHEA:57936)

This is EC 1.2.1.102, isopyridoxal dehydrogenase (5-pyridoxate-forming).
Class: Oxidoreductases (EC 1.-.-.-) > Acting on the aldehyde or oxo group of donors (EC 1.2.-.-) > With NAD(+) or NADP(+) as acceptor (EC 1.2.1.-)
Comments:
- The enzyme, characterized from the bacterium Arthrobacter sp Cr-7, participates in the degradation of pyridoxine.
- The enzyme also catalyzes the activity of EC 1.1.1.416.
